Possible Homo sapiens genes, matched automatically to the figure's text: ZYX, MSN, WBP2, SCRIB, DLG1

Caption: Regulation of the Hippo pathway in Drosophila. The Hippo pathway is regulated by cell adhesion molecules (Ed), determinants of cell polarity (Crb, Fat/Ds, Scrib complex), and mechanical cues (spectrin, F-actin, or cellular tension). In addition, Hpo is regulated by Tao, salt induced kinase (Sik), Ras-associated factor (Rassf), striatin-interacting phosphatase and kinase (STRIPAK) complex; Wts is regulated by Zyxin (Zyx) and Jub; Yki is regulated by WW Domain Binding Protein 2 (Wbp2), Hipk, and Multiple ankyrin repeats single KH domain (Mask) (refer to ()). Arrows, blunt ends, and dashed lines indicate activation, inhibition, and indirect regulation, respectively.
Paper: Hippo Pathway in Organ Size Control, Tissue Homeostasis, and Cancer. Fa-Xing Yu, et al. Cell. ;163(4):811-828. PMC4638384, F2
Pathway figure: Regulation of the Hippo pathway in Drosophila
